OptFlux repository model iFap484: Glucuronate
Organism: Faecalibacterium prausnitzii
9 reactions and 11 genes.

- D-Galacturonate_C6H10O7 ⇌ D-Tagaturonate_C6H10O7 in the cytosol. glucuronate isomerase (D-galacturonate) (EC 5.3.1.12), encoded by FAEPRAA2165_01103.
- NAD+_C21H27N7O14P2 + D-Altronate_C6H12O7 ⇌ H+ + NADH_C21H29N7O14P2 + D-Tagaturonate_C6H10O7 in the cytosol. tagaturonate reductase (EC 1.1.1.58), encoded by FAEPRAA2165_01101.
- NAD+_C21H27N7O14P2 + D-Mannonate_C6H12O7 ⇌ H+ + NADH_C21H29N7O14P2 + D-Fructuronate_C6H10O7 in the cytosol. Mannonate oxidoreductase (EC 1.1.1.57), encoded by FAEPRAA2165_01081.
- D-Glucuronate_C6H10O7 ⇌ D-Fructuronate_C6H10O7 in the cytosol. glucuronate isomerase (D-glucuronate) (EC 5.3.1.12), encoded by FAEPRAA2165_01103.
- D-Altronate_C6H12O7 → H2O_H2O + 2-Dehydro-3-deoxy-D-gluconate_C6H10O6 in the cytosol. altronate hydrolase (EC 4.2.1.7), encoded by FAEPRAA2165_01100.
- ATP_C10H16N5O13P3 + 2-Dehydro-3-deoxy-D-gluconate_C6H10O6 → ADP_C10H15N5O10P2 + H+ + 2-Dehydro-3-deoxy-D-gluconate 6-phosphate_C6H11O9P in the cytosol. 2-dehydro-3-deoxygluconokinase (EC 2.7.1.178, 2.7.1.45), encoded by FAEPRAA2165_01089 and FAEPRAA2165_03443.
- 2-Dehydro-3-deoxy-D-gluconate 6-phosphate_C6H11O9P → Pyruvate_C3H4O3 + Glyceraldehyde 3-phosphate_C3H7O6P in the cytosol. 2-dehydro-3-deoxy-phosphogluconate aldolase (EC 4.1.2.14, 4.1.2.55), encoded by FAEPRAA2165_01088.
- ATP_C10H16N5O13P3 [cytosol] + H2O_H2O [cytosol] + D-Glucuronate_C6H10O7 [extraorganism] → ADP_C10H15N5O10P2 [cytosol] + H+ [cytosol] + Phosphate_H3O4P [cytosol] + D-Glucuronate_C6H10O7 [cytosol]. D-glucuronate transport via proton symport, reversible (periplasm), encoded by FAEPRAA2165_02866 and FAEPRAA2165_02868 and FAEPRAA2165_02869.
- D-Mannonate_C6H12O7 → H2O_H2O + 2-Dehydro-3-deoxy-D-gluconate_C6H10O6 in the cytosol. D-mannonate hydrolyase (EC 4.2.1.8), encoded by FAEPRAA2165_01082.

Genes: FAEPRAA2165_02866, FAEPRAA2165_02868, FAEPRAA2165_02869, FAEPRAA2165_01103, FAEPRAA2165_01101, FAEPRAA2165_01100, FAEPRAA2165_01082, FAEPRAA2165_01081, FAEPRAA2165_01089, FAEPRAA2165_03443, FAEPRAA2165_01088